Organism: Trichodesmium erythraeum (strain IMS101)

Sub-pathway: protoheme from protoporphyrin-IX
Step 1 of 1: Ferrochelatase, gene hemH (Tery_4313), UniProt Q10WR6, EC 4.98.1.1
  heme b + 2 H(+) = protoporphyrin IX + Fe(2+) [RHEA:22584]
  Location: Cytoplasm
  Evidence for the pathway: by sequence model

Pathway: protoheme biosynthesis (porphyrin-containing compound metabolism) in Trichodesmium erythraeum (strain IMS101).
